Candidate Homo sapiens genes, from OCR of the figure and alias matching: AKT1, AKT2, AKT3, PIK3CA, PIK3CB, PIK3CD, PIK3CG, PIK3R3, PIK3R4, PIK3R5, PIK3R6, PIK3R1, PIK3R2, MT1B, MTF1, MELTF, MYT1

Caption: The schematic diagram of MT1B regulated by Zn2+ delaying MASH progression by inhibiting AKT/PI3K signaling pathway. Under normal conditions, intracellular Zn2+ in the cytoplasm facilitates the nuclear translocation of transcription factor MTF1, thereby upregulating MT1B expression and suppressing the AKT/PI3K pathway. In MASH, however, reduced nuclear translocation of MTF1 results in downregulated MT1B expression that promotes activation of the AKT/PI3K pathway, consequently exacerbating hepatic lipid metabolic disorder and increasing inflammatory factors. MT1B, metallothionein 1B; MASH, metabolic dysfunction–associated steatohepatitis
Paper: Metallothionein 1B attenuates inflammation and hepatic steatosis in MASH by inhibiting the AKT/PI3K pathway. Canghai Guan, et al. J Lipid Res. 2025 Jan;66(1). PMC11714418, F8
Pathway figure: Schematic diagram of MT1B regulated by Zn2+ delaying MASH progression by inhibiting AKT/PI3K signaling pathway
